A KEGG ortholog group

Pathways
* Focal adhesion (map04510)
* Regulation of actin cytoskeleton (map04810)
* Cytoskeleton in muscle cells (map04820)
* AGE-RAGE signaling pathway in diabetic complications (map04933)
* Shigellosis (map05131)

Diseases
* Deafness, autosomal dominant (H00604)
* Macrothrombocytopenia (H01740)
* Microcephaly syndrome (H02132)

Functional classification
* KEGG Orthology (KO) > Brite Hierarchies > Protein families: signaling and cellular processes > Cytoskeleton proteins
* Cytoskeleton proteins > Eukaryotic cytoskeleton proteins > Actin filaments / Microfilaments > Actin-binding proteins > Formins

Name of this ortholog: diaphanous 1
KEGG ortholog K05740
Symbol: DIAPH1

Genes in model organisms
* Homo sapiens (human): DIAPH1
* Mus musculus (house mouse): Diaph1
* Rattus norvegicus (rat): Diaph1
* Danio rerio (zebrafish): diaph1

References
* Bai SW et al. Identification and characterization of a set of conserved and new regulators of cytoskeletal organization, cell morphology and migration. BMC Biol 9:54 (2011) doi:10.1186/1741-7007-9-54
